Eva1a mouse PMID:26905199
GO-CAM causal activity model. Organism: Mus musculus.
Gene products: Eva1a

Activities:
1. activity of Eva1a [direct assay, mutant phenotype: PMID 26905199]
   is causally upstream of or within generation of neurons [direct assay, mutant phenotype: PMID 26905199]

2. activity of Eva1a [mutant phenotype: PMID 26905199]
   is causally upstream of or within neurogenesis [mutant phenotype: PMID 26905199]

3. activity of Eva1a [mutant phenotype: PMID 26905199]
   is causally upstream of or within phosphatidylinositol 3-kinase/protein kinase B signal transduction [mutant phenotype: PMID 26905199]

4. activity of Eva1a [mutant phenotype: PMID 26905199]
   is causally upstream of or within autophagy [mutant phenotype: PMID 26905199]

5. activity of Eva1a [mutant phenotype: PMID 26905199]
   is causally upstream of or within TOR signaling [mutant phenotype: PMID 26905199]

6. activity of Eva1a [mutant phenotype: PMID 26905199]
   is causally upstream of or within generation of precursor metabolites and energy [mutant phenotype: PMID 26905199]